MNXR175167: xenobiotic-transporting ATPase

Reaction: H(+) [side 1] + ADP [side 1] + clavulanate [side 2] + phosphate [side 1] = ATP [side 1] + clavulanate [side 1] + H2O [side 1]
Mass and charge balanced. Transport between compartments.
Compounds:
- H(+) (MNXM1; mnx:PROTON), H, charge 1, SMILES [H+]
- ADP (MNXM40333; chebi:456216), C10H12N5O10P2, charge -3, SMILES NC1=NC=NC2=C1N=CN2[C@@H]1O[C@H](COP(=O)([O-])OP(=O)([O-])[O-])[C@@H](O)[C@H]1O
- clavulanate (MNXM5682; chebi:487869), C8H8NO5, charge -1, SMILES O=C([O-])[C@H]1/C(=C/CO)O[C@@H]2CC(=O)N21
- phosphate (MNXM9; chebi:43474), HO4P, charge -2, SMILES [H]OP(=O)([O-])[O-]
- ATP (MNXM3; chebi:30616), C10H12N5O13P3, charge -4, SMILES NC1=NC=NC2=C1N=CN2[C@@H]1O[C@H](COP(=O)([O-])OP(=O)([O-])OP(=O)([O-])[O-])[C@@H](O)[C@H]1O
- H2O (WATER; mnx:WATER), H2O, charge 0, SMILES [H]O[H]
EC numbers: 3.6.3.44 (Transferred entry: 7.6.2.2)

The same reaction in each source database:
- ModelSEED rxn18865 (xenobiotic-transporting ATPase; 3.6.3.44-RXN.ce.metaexp.CPD-9261_CPD-9261; ATP phosphohydrolase (steroid-exporting); ATP phosphohydrolase (xenobiotic-exporting); MDR protein; P-glycoprotein; PDR protein; multidrug-resistance protein; pleiotropic-drug-resistance protein; steroid-transporting ATPase): H2O [inside] + ATP [inside] + Clavulanate [inside] = ADP [inside] + Phosphate [inside] + H+ [inside] + Clavulanate [outside]
